Acat1 (MGI:MGI:87870)
GO-CAM causal activity model. Organism: Mus musculus.

Annotated activities:
- Acat1 has acetyl-CoA C-acetyltransferase activity [PMID 7592824]
Other statements:
- Acat1 (located in mitochondrial inner membrane) [PMID 12865426]
- Acat1 (located in mitochondrion (part of brain)) [PMID 14651853]
- Acat1 (located in mitochondrion (part of heart)) [PMID 14651853]
- Acat1 (located in mitochondrion (part of liver)) [PMID 14651853]
- Acat1 (located in mitochondrion (part of metanephros)) [PMID 14651853]
- Acat1 (located in mitochondrion) [PMID 18614015]